Possible Homo sapiens genes, matched automatically to the figure's text: TNF, TRAF2, RELB, RIPK1, RIPK3, TRADD

Caption: Production of TNFα by the RIPK/NF-κB signaling pathway and ROS from mitochondria are required for necroptosis induced by NA.
Paper: Neoalbaconol induces cell death through necroptosis by regulating RIPK-dependent autocrine TNFα and ROS production. Xinfang Yu, et al. Oncotarget. 2015 Feb;6(4):1995-2008. PMC4385831, F6
Pathway figure: Neoalbaconol induces cell death through necroptosis by regulating RIPK-dependent autocrine TNFA and ROS production
